Caption: Under growth conditions requiring respiration, inhibition of the classical ETC triggers cooperative binding of the Rtg1/Rtg3 and the Cwt1/Zcf11 transactivator complexes to the CARbox. Highly specific ETC inhibitors (e.g., AA and rotenone) activate AOX2 primarily through this pathway. More promiscuous inhibitors such as cyanide, nitric oxide, and reactive oxygen or sulfur species can activate AOX2 expression through a second Zcf2-meditated pathway. This pathway requires binding of Zcf2 to the AOX2 promoter but is less dependent on cellular metabolic state. Yellow dots indicate potential changes in the post-translational modification of Cwt1 and Zcf2 under activating conditions. This image was created with BioRender.com.
Paper: Multifactor transcriptional control of alternative oxidase induction integrates diverse environmental inputs to enable fungal virulence. Zhongle Liu, et al. Nat Commun. 2023;14:4528. PMC10374912, F8
Pathway figure: Transcriptional control of AOX2 in C. albicans
